Pathway figure: A Lack of Parasitic Reduction in the Obligate Parasitic Green Alga Helicosporidium
Paper: A Lack of Parasitic Reduction in the Obligate Parasitic Green Alga Helicosporidium . Jean-François Pombert, et al. PLoS Genet. 2014 May;10(5):e1004355. PMC4014436, F4

Caption: Proteins present and absent in Helicosporidium are shown in blue and orange, respectively. The metabolic pathways shown here have been simplified for visualization; only the proteins present in other green algae were considered and signal peptidases from the protein export pathway perform their functions in the cytosol. The KEGG orthology (ko) identifiers , are: carbon fixation, ko00710; carotenoids, ko00906; fatty acids, ko01040; ile/leu/val, ko00290; phe/tyr/trp, ko00400; protein export, ko03060; starch, ko00500; terpenoids, ko00900; tetrapyrrole, ko00860 (). SUF (sulfur mobilization) is not present in KEGG. Tat; Twin-Arginine Translocation pathway, Tic/Toc; Translocon at the Inner/Outer envelope membrane of Chloroplasts.
